Veratraldehyde (cpd01483) in ModelSEED biochemistry

formula C9H10O3, charge 0, mass 166.0; SMILES COc1ccc(C=O)cc1OC; InChIKey WJUFSDZVCOTFON-UHFFFAOYSA-N

Synonyms: 3,4-Dimethoxybenzaldehyde; 3,4-dimethoxybenzaldehyde; Veratric aldehyde

KEGG C02201; MetaCyc VERATRALDEHYDE; ChEBI 17098

Formed in:
- H2O2 + 1,2-Bis(3,4-dimethoxyphenyl)propane-1,3-diol => 4 H2O + Veratraldehyde + 1-(3,4-Dimethylphenyl)ethane-1,2-diol (rxn03083, EC 1.11.1.14)
- H2O2 + 1,2-Bis(3,4-dimethoxyphenyl)propane-1,3-diol => H2O + Veratraldehyde + 1-(3,4-Dimethoxyphenyl)ethane-1,2-diol (rxn11608, EC 1.11.1.14)
- H2O2 + (3,4-dimethoxyphenyl)methanol => 2 H2O + Veratraldehyde (rxn19474, EC 1.11.1.14)
- H2O2 + 1-(3,4-dimethoxyphenyl)-2-(2-methoxyphenoxy)propane-1,3-diol => H2O + Glycolaldehyde + Guaiacol + Veratraldehyde (rxn44167, EC 1.11.1.14)
- H2O2 + 2 VA* + Compound-III <=> 3 H2O + 2 Veratraldehyde + Compound-I (rxn46438)